A KEGG ortholog group

Reactions catalysed:
Sulfite + Quinone + H2O <=> Sulfate + Hydroquinone (R11487)

Pathways:
Sulfur metabolism (map00920)
Metabolic pathways (map01100)
Microbial metabolism in diverse environments (map01120)

Functional classification:
Enzymes > 1. Oxidoreductases > 1.8  Acting on a sulfur group of donors > 1.8.5  With a quinone or similar compound as acceptor > 1.8.5.6  sulfite dehydrogenase (quinone)

The ortholog described above: sulfite dehydrogenase (quinone) subunit SoeA
KEGG ortholog K21307
Symbol: soeA
EC: 1.8.5.6

Cross-references:
COG: COG0243

References:
Dahl C et al. Sulfite oxidation in the purple sulfur bacterium Allochromatium vinosum: identification of SoeABC as a major player and relevance of SoxYZ in the process. Microbiology 159:2626-38 (2013) doi:10.1099/mic.0.071019-0
